EC 2.6.1.36, L-lysine 6-transaminase (SABIO-RK enzyme)
Other names: L-lysine:2-oxoglutarate 6-aminotransferase; lysine 6-aminotransferase; lysine epsilon-aminotransferase; lysine epsilon-transaminase; lysine:2-ketoglutarate 6-aminotransferase; L-lysine-alpha-ketoglutarate aminotransferase; L-lysine-alpha-ketoglutarate 6-aminotransferase
Class: Transferases > Transferring nitrogenous groups > Transaminases (aminotransferases)

Reactions measured:
- L-Lysine + 2-Oxoglutarate <-> L-Glutamate + L-2-Aminoadipate 6-semialdehyde